Increased, 5-HT3 (5-hydroxytryptamine)
Key event 1326, AOP-Wiki

Level of organisation: Molecular
Upstream events: Decreased, extracellular serotonin
Downstream events: Increased, seizure

Part of:
- Network of SSRIs (selective serotonin reuptake inhibitors) (AOP 214, as key event)